EC 3.4.22.31: Ananain (BRENDA)
Reaction: hydrolysis of proteins with broad specificity for peptide bonds. Best reported small molecule substrate Bz-Phe-Val-Arg-/-NHMec, but broader specificity than fruit bromelain
Class: Hydrolases > Acting on peptide bonds (peptidases) > Cysteine endopeptidases
Synonyms: bromelain protease F9

Protein in Ananas comosus: commercial preparation [Rowan 1988]; studied in [Rowan 1990, Rowan 1994, Napper 1994, Musu 1994, Lee 1997, Secor 2012, Yongqing 2019]; AN1 (P80884) [Carter 2000]
Reaction and mechanism in Ananas comosus: hydrolysis of proteins with broad specificity for peptide bonds. Best reported small molecule substrate Bz-Phe-Val-Arg-/-NHMec, but broader specificity than fruit bromelain (from stem of pineapple plant, Ananas comosus,. Differs from stem and fruit bromelains in being inhibited by chicken cystatin, amino acid sequence, contains an insert between residues 170 and 174 not present in stem bromelain or papain and a hydropobic series of amino acids adjacent to His157, which possibly contributes to the different substrate and inhibitor specificities) [Lee 1997]; hydrolysis of proteins with broad specificity for peptide bonds. Best reported small molecule substrate Bz-Phe-Val-Arg-/-NHMec, but broader specificity than fruit bromelain (from stem of pineapple plant, Ananas comosus,. Differs from stem and fruit bromelains in being inhibited by chicken cystatin, contains an active site His residue, active site structure determination) [Carter 2000]
Natural substrates and products in Ananas comosus: protein + H2O -> peptides [Lee 1997, Carter 2000]
Substrates and products in Ananas comosus: azocasein + H2O -> fragments of azocasein [Rowan 1988, Rowan 1990, Rowan 1994]; Azocoll + H2O -> Hydrolyzed azocoll [Rowan 1988, Rowan 1990]; benzoyl-Phe-Arg-7-amido-4-methylcoumarin + H2O -> benzoyl-Phe-Arg + 7-amino-4-methylcoumarin [Rowan 1988, Rowan 1990]; Benzyloxycarbonyl-Arg-Arg 4-methylcoumarin 7-amide + H2O -> Benzyloxycarbonyl-Arg-Arg + 7-amino-4-methylcoumarin [Rowan 1988, Rowan 1990]; Benzyloxycarbonyl-Phe-Arg 4-methylcoumarin 7-amide + H2O -> Benzyloxycarbonyl-Phe-Arg + 7-amino-4-methylcoumarin [Rowan 1988, Rowan 1990, Rowan 1994]; benzyloxycarbonyl-Phe-Val-Arg-7-amido-4-methylcoumarin + H2O -> benzyloxycarbonyl-Phe-Val-Arg + 7-amino-4-methylcoumarin [Rowan 1988, Rowan 1990, Yongqing 2019]; Fibrin + H2O -> Hydrolyzed fibrin [Rowan 1988, Rowan 1990]; hide powder azure + H2O -> hydrolyzed hide powder azure [Rowan 1988, Rowan 1990, Rowan 1994]; Phosphorylase a + H2O -> Hydrolyzed phosphorylase a [Rowan 1988]; Benzoyl-Phe-Val-Arg 4-methylcoumarin 7-amide + H2O -> Benzoyl-Phe-Val-Arg + 7-amino-4-methylcoumarin [Rowan 1990, Rowan 1994]; Benzyloxycarbonyl-Gly-Phe-citrulline 4-methylcoumarin 7-amide + H2O -> Benzyloxycarbonyl-Gly-Phe-citrulline + 7-amino-4-methylcoumarin [Rowan 1990]; Benzyloxycarbonyl-Phe-citrulline 4-methylcoumarin 7-amide + H2O -> Benzyloxycarbonyl-Phe-citrulline + 7-amino-4-methylcoumarin [Rowan 1990]; Hemoglobin + H2O -> Hydrolyzed hemoglobin [Rowan 1990]; Benzoyl-Phe-Val-Arg 4-nitroanilide + H2O -> ? [Napper 1994]; Benzyloxycarbonyl-Arg-Arg 4-nitroanilide + H2O -> ? [Napper 1994]; pyr-Glu-Phe-Leu-4-nitroanilide + H2O -> pyr-Glu-Phe-Leu + 4-nitroaniline [Carter 2000]; ALK + H2O -> ? [Yongqing 2019]; ALR + H2O -> ? [Yongqing 2019]; benzyloxycarbonyl-Arg-Arg-7-amido-4-methylcoumarin + H2O -> benzyloxycarbonyl-Arg-Arg + 7-amino-4-methylcoumarin [Yongqing 2019]; benzyloxycarbonyl-Phe-Arg-7-amido-4-methylcoumarin + H2O -> benzyloxycarbonyl-Phe-Arg + 7-amino-4-methylcoumarin [Yongqing 2019]; peptidyl substrate specificity analysis of ananain, detailed overview. The optimal tripeptide is PLQ with cleavage occurring after the Gln residue. Fluorescent enzyme assay method. The PLQ and VLR substrates are found to be the optimal substrates for cleavage by ananain, with a similar kcat/KM value. Substituting the P1-Arg residue of PLR, VLR, and ALR with a Lys only slightly lowers their kcat/KM values, whilst replacing the P1-Gln residue of PLQ with an Asn causes a 20fold decrease in the kcat/KM value [Yongqing 2019]
Substrates and products in Ananas comosus: PLK + H2O -> ? [Yongqing 2019]; PLN + H2O -> ? [Yongqing 2019]; PLQ + H2O -> ? [Yongqing 2019]; PLR + H2O -> ? [Yongqing 2019]; VLK + H2O -> ? [Yongqing 2019]; VLR + H2O -> ? [Yongqing 2019]
Activators (+) in Ananas comosus: activation of the recombinant proenzyme by incubation for 30-60 min in 50 mM sodium acetate, pH 4.0, 20 mM cysteine and 4 mM EDTA at 55°C [Carter 2000]; activation of ananain is carried out in the activity assay buffer containing 20 mM sodium acetate, pH 5.0, 300 mM KCl, 1 mM EDTA, 10 mM L-cysteine at 37°C for 15 min [Yongqing 2019]
Inhibitors (-) in Ananas comosus: chicken cystatin (strong) [Rowan 1988, Rowan 1990, Rowan 1994]; L-3-carboxy-2,3-trans-epoxypropionylleucylamido(4-guanidino)butane (i.e. E-64) [Rowan 1988, Rowan 1990, Rowan 1994, Napper 1994]; cystatin (from chicken) [Carter 2000]; E-64 (high inhibitory efficiency leading to complete inhibition, binding structure and interaction analysis, molecular mechanism, overview. Of the trans-epoxysuccinic acid moiety of E-64, the C2 atom is covalently bound to the active site Cys25 Sgamma, irreversibly inhibiting the catalytic activity of Cys25. Accommodation of E-64 in the substrate binding groove of ananain does not cause any major structural alteration of ananain) [Yongqing 2019]
KM in Ananas comosus: 0.0484 mM for benzoyl-Phe-Arg-7-amido-4-methylcoumarin [Rowan 1988, Rowan 1990]; 0.0044 mM for Benzyloxycarbonyl-Gly-Phe-citrulline 4-methylcoumarin 7-amide [Rowan 1990]; 0.0111 mM for Benzyloxycarbonyl-Phe-citrulline 4-methylcoumarin 7-amide [Rowan 1990]; 0.0131 mM for benzoyl-Phe-Val-Arg 4-methylcoumarin 7-amide [Rowan 1990, Rowan 1994]; 0.0445 mM for benzyloxycarbonyl-Arg-Arg 4-methylcoumarin 7-amide [Rowan 1990]; 1.6 mM for benzoyl-Phe-Val-Arg 4-nitroanilide [Napper 1994]; 11 mM for benzyloxycarbonyl-Arg-Arg 4-nitroanilide [Napper 1994]; kinetics [Carter 2000]; Michaelis-Menten kinetic analysis [Yongqing 2019]; 0.00394 mM for PLR (pH 7.4, 37°C) [Yongqing 2019]; 0.00415 mM for ALR (pH 7.4, 37°C) [Yongqing 2019]; 0.00429 mM for VLR (pH 7.4, 37°C) [Yongqing 2019]; 0.0045 mM for PLN (pH 7.4, 37°C) [Yongqing 2019]; 0.00536 mM for VLK (pH 7.4, 37°C) [Yongqing 2019]; 0.00585 mM for ALK (pH 7.4, 37°C) [Yongqing 2019]; 0.00592 mM for PLQ (pH 7.4, 37°C) [Yongqing 2019]; 0.00694 mM for PLK (pH 7.4, 37°C) [Yongqing 2019]; 0.0105 mM for benzyloxycarbonyl-Phe-Val-Arg-7-amido-4-methylcoumarin (pH 7.4, 37°C) [Yongqing 2019]; 0.018 mM for benzyloxycarbonyl-Phe-Arg-7-amido-4-methylcoumarin (pH 7.4, 37°C) [Yongqing 2019]; 0.198 mM for benzyloxycarbonyl-Arg-Arg-7-amido-4-methylcoumarin (pH 7.4, 37°C) [Yongqing 2019]
kcat in Ananas comosus: 0.321 s-1 for benzyloxycarbonyl-Arg-Arg 4-methylcoumarin 7-amide [Rowan 1988, Rowan 1990]; 7 s-1 for benzyloxycarbonyl-Phe-Val-Arg-7-amido-4-methylcoumarin [Rowan 1988, Rowan 1990]; 3.54 s-1 for Benzyloxycarbonyl-Gly-Phe-citrulline 4-methylcoumarin 7-amide [Rowan 1990]; 21 s-1 for Benzyloxycarbonyl-Phe-citrulline 4-methylcoumarin 7-amide [Rowan 1990]; 63.8 s-1 for benzoyl-Phe-Val-Arg 4-methylcoumarin 7-amide [Rowan 1990, Rowan 1994]; 0.13 s-1 for benzyloxycarbonyl-Arg-Arg 4-nitroanilide [Napper 1994]; 10.9 s-1 for benzoyl-Phe-Val-Arg 4-nitroanilide [Napper 1994]; 0.16 s-1 for benzyloxycarbonyl-Arg-Arg-7-amido-4-methylcoumarin (pH 7.4, 37°C) [Yongqing 2019]; 0.36 s-1 for PLN (pH 7.4, 37°C) [Yongqing 2019]; 1.58 s-1 for benzyloxycarbonyl-Phe-Arg-7-amido-4-methylcoumarin (pH 7.4, 37°C) [Yongqing 2019]; 3.58 s-1 for ALK (pH 7.4, 37°C) [Yongqing 2019]; 4.96 s-1 for ALR (pH 7.4, 37°C) [Yongqing 2019]; 5.62 s-1 for PLR (pH 7.4, 37°C) [Yongqing 2019]; 6.08 s-1 for PLK (pH 7.4, 37°C) [Yongqing 2019]; 6.29 s-1 for VLK (pH 7.4, 37°C) [Yongqing 2019]; 7.13 s-1 for VLR (pH 7.4, 37°C) [Yongqing 2019]; 9.8 s-1 for PLQ (pH 7.4, 37°C) [Yongqing 2019]; 13.9 s-1 for benzyloxycarbonyl-Phe-Val-Arg-7-amido-4-methylcoumarin (pH 7.4, 37°C) [Yongqing 2019]
kcat/KM in Ananas comosus: 0.8 mM-1 s-1 for benzyloxycarbonyl-Arg-Arg-7-amido-4-methylcoumarin (pH 7.4, 37°C) [Yongqing 2019]; 6-12 mM-1 s-1 for ALK (pH 7.4, 37°C) [Yongqing 2019]; 80 mM-1 s-1 for PLN (pH 7.4, 37°C) [Yongqing 2019]; 87.8 mM-1 s-1 for benzyloxycarbonyl-Phe-Arg-7-amido-4-methylcoumarin (pH 7.4, 37°C) [Yongqing 2019]; 876.1 mM-1 s-1 for PLK (pH 7.4, 37°C) [Yongqing 2019]; 1173.5 mM-1 s-1 for VLK (pH 7.4, 37°C) [Yongqing 2019]; 1195.2 mM-1 s-1 for ALR (pH 7.4, 37°C) [Yongqing 2019]; 1323.8 mM-1 s-1 for benzyloxycarbonyl-Phe-Val-Arg-7-amido-4-methylcoumarin (pH 7.4, 37°C) [Yongqing 2019]; 1426.4 mM-1 s-1 for PLR (pH 7.4, 37°C) [Yongqing 2019]; 1655.4 mM-1 s-1 for PLQ (pH 7.4, 37°C) [Yongqing 2019]; 1662 mM-1 s-1 for VLR (pH 7.4, 37°C) [Yongqing 2019]
Function in Ananas comosus: evolution (despite a high degree of sequence identity between ananain and stem bromelain, the most abundant bromelain cysteine protease, ananain displays distinct chemical properties, substrate preference and inhibitory profile compared to stem bromelain. Ananain belongs to the papain family of peptidases with a high degree of identity to chymopapain (52%) and papain (60%) from papaya) [Yongqing 2019]; the enzyme shows a geometrically flat and open S1 subsite for ananain. This subsite accommodates diverse P1 substrate residues, while a narrow and deep hydrophobic pocket-like S2 subsite would accommodate a non-polar P2 residue, such as the preferred Leu residue observed in specificity studies [Yongqing 2019]; physiological function (ananain accounts for less than 10% of the total enzyme in the crude pineapple stem extract known as bromelain, yet yields the majority of the proteolytic activity of bromelain) [Yongqing 2019]
Source tissue in Ananas comosus: stem [Rowan 1988, Rowan 1990, Rowan 1994, Napper 1994, Musu 1994, Carter 2000, Yongqing 2019]; commercial preparation (active purified ananain) [Yongqing 2019]
Post-translational modification in Ananas comosus: no glycoprotein [Rowan 1994]
Variants in Ananas comosus: E35A (site-directed mutagenesis, exchange of the conserved residue functional as part of the so-called electrostatic switch, mutation leads to an increased instability of the refolded recombinant pro-enzyme, different activation conditions are required, altered pH profile) [Carter 2000]; E50A (site-directed mutagenesis, exchange of the conserved residue functional as part of the so-called electrostatic switch, slightly altered pH profile and slightly enhanced activity, activation similar to the wild-type) [Carter 2000]
Subunits in Ananas comosus: x * 25000, Ananas comosus, SDS-PAGE [Rowan 1988]; x * 23464, amino acid sequence determination [Lee 1997]; modeling of three-dimensional structure, enzyme lacks the extensive network of acidic residues in and around the active site [Carter 2000]; x * 38200, calculated from amino acid sequence [Secor 2012]; x * 25000, about [Yongqing 2019]; ananain exhibits a typical papain-like domain organization: an alpha-helix abundant L-domain comprised of residues 10-111 and 208-215, and a beta-sheet rich R-domain consisting of residues 1-9 and 112-207. In between the two domains there are two pocket-like structures, marked as pocket 1 and pocket 2. Pocket 1 is formed by the side chains of Gln19, Gly23, Trp26, Gly64, Trp180 and most importantly, the active site residues Cys25 and His157, the latter two residues essentially forming a catalytic diad. In contrast to pocket 1, which is geometrically flat and open, pocket 2 is deep and narrow, formed by the side chains of a number of hydrophobic residues, including Trp26, Trp66, Ile67, Ala132, Leu155 and Ala158 [Yongqing 2019]
Molecular weight in Ananas comosus: 25000 Da (x * 25000, Ananas comosus, SDS-PAGE) [Rowan 1988]; 23420 Da (Ananas comosus, electrospray mass spectrometry) [Napper 1994]; 23464 Da (x * 23464, amino acid sequence determination) [Lee 1997]; 38200 Da (x * 38200, calculated from amino acid sequence) [Secor 2012]
pH optimum in Ananas comosus: 5-5.5 (recombinant mutant E35A) [Carter 2000]; 5.5-7 (recombinant mutant E50A and recombinant wild-type enzyme) [Carter 2000]; 5-7.4 (assay at) [Yongqing 2019]
pH range in Ananas comosus: 3-9.5 [Carter 2000]
Temperature optimum in Ananas comosus: 25 °C (assay at) [Carter 2000]; 37 °C (assay at) [Yongqing 2019]
Storage in Ananas comosus: -20°C, stored dry, stable [Rowan 1994]
Crystal structure in Ananas comosus: purified native enzyme free and in complex with inhibitor E-64, hanging drop vapor diffusion technique, mixing of 10 mg/ml protein in 20 mM Tris, pH 8.0, and 20 mM NaCl with reservoir solution containing 72% w/v MPD, and 0.1 M Tris, pH 8.8, 20°C, 2 weeks, the enzyme-inhibitor complex is built from activated ananain mixed with inhibition buffer containing 20 mM sodium acetate, pH 5.5, 300 mM KCl, 1 mM EDTA, 10 mM L-cysteine, 5% v/v DMSO, with 0.5 mM E-64 at a final concentration of 0.1 mM and incubation at room temperature for 3 h. The inhibited ananain is desalted and equilibrated with 20 mM Tris, pH 8.0, and 20 mM NaCl and then concentrated to 6.5 mg/ml, crystals of E-64-ananain are obtained in the same condition as for unbound ananain, X-ray diffraction structure determination and analysis at 1.73 and 1.98 A resolution, respectively [Yongqing 2019]
Cloning in Ananas comosus: DNA sequence determination and analysis of pre-pro-ananain, overexpression of pro-enzyme and mutants E50A and E35A in Escherichia coli BL21(DE3) [Carter 2000]
Purification in Ananas comosus: by reversible pegylation [Musu 1994]; recombinant enzyme from Escherichia coli [Carter 2000]; native enzyme from stem crude bromelain by cation exchange chromatography, gel filtration, and metal affinity chromatography [Yongqing 2019]
Renaturation in Ananas comosus: refolding and activation of the overexpressed recombinant protein from inclusion bodies [Carter 2000]
Names used in Ananas comosus: bromelain protease F9 [Secor 2012]

References:
[Rowan 1988] Rowan, A.D.; Buttle, D.J.; Barrett, A.J. Ananain: a novel cysteine proteinase found in pineapple stem (1988), Arch. Biochem. Biophys., 267, 262-270.
[Rowan 1990] Rowan, A.D.; Buttle, D.J.; Barrett, A.J. The cysteine proteinases of the pineapple plant (1990), Biochem. J., 266, 869-875.
[Rowan 1994] Rowan, A.D.; Buttle, D.J. Pineapple cysteine endopeptidases (1994), Methods Enzymol., 244, 555-568.
[Napper 1994] Napper, A.D.; Bennett, S.P.; Borowski, M.; Holridge, M.B.; Leonard, M.J.C.; Rogers, E.E.; Duan, Y.; Laursen, R.A.; Reinhold, B.; Shames, S.L. Purification and characterization of multiple forms of the pineapple-stem-derived cysteine proteinases ananain and comosain (1994), Biochem. J., 301, 727-735.
[Musu 1994] Musu, T.; Brygier, J.; Vincentelli, J.; Guermant, C.; Paul, C.; B.Volant, D.; Looze, Y. Easy purification of ananain through reversible pegylation (1994), Int. J. Bio-Chromatogr., 1, 17-27.
[Lee 1997] Lee, K.L.; Albee, K.L.; Bernasconi, R.J.; Edmunds, T. Complete amino acid sequence of ananain and a comparison with stem bromelain and other plant cysteine proteases (1997), Biochem. J., 327, 199-202.
[Carter 2000] Carter, C.E.; Marriage, H.; Goodenough, P.W. Mutagenesis and kinetic studies of a plant cysteine proteinase with an unusual arrangement of acidic amino acids in and around the active site (2000), Biochemistry, 39, 11005-11013.
[Secor 2012] Secor, E.R.; Szczepanek, S.M.; Singh, A.; Guernsey, L.; Natarajan, P.; Rezaul, K.; Han, D.K.; Thrall, R.S.; Silbart, L.K. LC-MS/MS Identification of a Bromelain Peptide Biomarker from Ananas comosus Merr (2012), Evid. Based. Complement Alternat. Med., 2012, 548486.
[Yongqing 2019] Yongqing, T.; Wilmann, P.G.; Pan, J.; West, M.L.; Brown, T.J.; Mynott, T.; Pike, R.N.; Wijeyewickrema, L.C. Determination of the crystal structure and substrate specificity of ananain (2019), Biochimie, 166, 194-202 .